Particulate Matter (part 30 of 42)
Mus musculus, Comparative Toxicogenomics Database, MeSH D052638

- [Particulate Matter results in increased abundance of Nitrates] which results in increased expression of SH3BGRL2 mRNA (PMID 35964746)
- [Particulate Matter results in increased abundance of Nitrates] which results in increased expression of SH3BGRL3 mRNA (PMID 35964746)
- [Particulate Matter results in increased abundance of Nitrates] which results in increased expression of SH3BP5 mRNA (PMID 35964746)
- [Particulate Matter results in increased abundance of Nitrates] which results in increased expression of SH3GLB2 mRNA (PMID 35964746)
- [Air Pollutants results in increased abundance of Particulate Matter] which results in increased expression of SH3RF3 mRNA (PMID 32579111)
- [Air Pollutants results in increased abundance of Particulate Matter] which results in increased expression of SH3TC2 mRNA (PMID 29883952)
- [Air Pollutants results in increased abundance of Particulate Matter] which results in increased expression of SHANK1 mRNA (PMID 32579111)
- [Air Pollutants results in increased abundance of Particulate Matter] which results in increased expression of SHANK2 mRNA (PMID 32579111)
- [Air Pollutants results in increased abundance of Particulate Matter] which results in decreased expression of SHANK3 mRNA (PMID 34356074)
- [Air Pollutants results in increased abundance of Particulate Matter] which results in increased expression of SHANK3 mRNA (PMID 32579111)
- [Particulate Matter results in increased abundance of Nitrates] which results in increased expression of SHARPIN mRNA (PMID 35964746)
- [Air Pollutants results in increased abundance of Particulate Matter] which results in decreased expression of SHCBP1 mRNA (PMID 36008994)
- [Particulate Matter results in increased abundance of Nitrates] which results in increased expression of SHISA5 mRNA (PMID 35964746)
- [Air Pollutants results in increased abundance of Particulate Matter] which results in increased expression of SHISA7 mRNA (PMID 32579111)
- [Air Pollutants results in increased abundance of Particulate Matter] which results in decreased expression of SHISAL1 mRNA (PMID 34356074)
- [Vehicle Emissions results in increased abundance of Particulate Matter] which results in decreased expression of SHISAL2B mRNA (PMID 34429070)
- [Air Pollutants results in increased abundance of Particulate Matter] which results in increased expression of SHMT2 mRNA (PMID 29883952, 34356074)
- [Air Pollutants results in increased abundance of Particulate Matter] which results in decreased expression of SIDT2 mRNA (PMID 29883952)
- [Air Pollutants results in increased abundance of Particulate Matter] which results in increased expression of SIDT2 mRNA (PMID 32579111)
- [Air Pollutants results in increased abundance of Particulate Matter] which results in decreased expression of SIGLEC1 mRNA (PMID 32579111)
- [Air Pollutants results in increased abundance of Particulate Matter] which results in increased expression of SIGLECG mRNA (PMID 34356074)
- [Particulate Matter results in increased abundance of Nitrates] which results in increased expression of SIGLECG mRNA (PMID 35964746)
- [Air Pollutants results in increased abundance of Particulate Matter] which results in increased expression of SIK3 mRNA (PMID 32579111)
- [Particulate Matter results in increased abundance of Nitrates] which results in increased expression of SIL1 mRNA (PMID 35964746)
- [Particulate Matter results in increased abundance of Nitrates] which results in increased expression of SIPA1 mRNA (PMID 35964746)
- [Air Pollutants results in increased abundance of Particulate Matter] which results in increased expression of SIPA1L1 mRNA (PMID 34356074)
- [Air Pollutants results in increased abundance of Particulate Matter] which results in increased expression of SIPA1L3 mRNA (PMID 32579111)
- [Air Pollutants results in increased abundance of Particulate Matter] which results in increased expression of SIRPA mRNA (PMID 32579111)
- [Air Pollutants results in increased abundance of Particulate Matter] which results in increased expression of SIRT1 mRNA (PMID 34327871)
- [Particulate Matter co-treated with Dietary Fats] results in decreased expression of SIRT1 protein (PMID 37994397)
- SIRT1 protein affects the reaction [Particulate Matter results in decreased expression of TFPI protein] (PMID 22262770)
- SIRT1 protein affects the reaction [Particulate Matter results in increased expression of TNF protein] (PMID 22262770)
- SIRT1 protein inhibits the reaction [Particulate Matter results in decreased expression of THBD protein] (PMID 22262770)
- Melatonin inhibits the reaction [[Particulate Matter co-treated with Dietary Fats] results in decreased expression of SIRT3 protein] (PMID 37994397)
- Melatonin inhibits the reaction [Particulate Matter results in decreased expression of SIRT3 protein] (PMID 37994397)
- [Particulate Matter co-treated with Dietary Fats] results in decreased expression of SIRT3 protein (PMID 37994397)
- [Particulate Matter results in increased abundance of Nitrates] which results in increased expression of SIRT3 mRNA (PMID 35964746)
- SIRT3 protein promotes the reaction [Melatonin inhibits the reaction [[Particulate Matter co-treated with Dietary Fats] results in increased acetylation of TP53 protein]] (PMID 37994397)
- [Air Pollutants results in increased abundance of Particulate Matter] which results in decreased expression of SIVA1 mRNA (PMID 29883952)
- [Air Pollutants results in increased abundance of Particulate Matter] which results in decreased expression of SKA1 mRNA (PMID 36008994)
- [Air Pollutants results in increased abundance of Particulate Matter] which results in decreased expression of SKA2 mRNA (PMID 36008994)
- [Air Pollutants results in increased abundance of Particulate Matter] which results in decreased expression of SKA3 mRNA (PMID 36008994)
- [Particulate Matter results in increased abundance of Nitrates] which results in increased expression of SKAP2 mRNA (PMID 35964746)
- [Air Pollutants results in increased abundance of Particulate Matter] which results in increased expression of SKI mRNA (PMID 32579111)
- [Air Pollutants results in increased abundance of Particulate Matter] which results in increased expression of SKIV2L2 mRNA (PMID 29883952)
- [Particulate Matter results in increased abundance of Nitrates] which results in increased expression of SLAIN2 mRNA (PMID 35964746)
- [Particulate Matter results in increased abundance of Nitrates] which results in increased expression of SLAMF1 mRNA (PMID 35964746)
- [Particulate Matter results in increased abundance of Nitrates] which results in increased expression of SLAMF6 mRNA (PMID 35964746)
- [Air Pollutants results in increased abundance of Particulate Matter] which results in decreased expression of SLC10A5 mRNA (PMID 32579111)
- [Air Pollutants results in increased abundance of Particulate Matter] which results in increased expression of SLC12A5 mRNA (PMID 32579111)
- [Air Pollutants results in increased abundance of Particulate Matter] which results in increased expression of SLC12A9 mRNA (PMID 32579111)
- [Air Pollutants results in increased abundance of Particulate Matter] which results in decreased expression of SLC13A2OS mRNA (PMID 29883952)
- [Soot results in increased abundance of Particulate Matter] which results in decreased expression of SLC13A3 mRNA (PMID 37981204)
- [Air Pollutants results in increased abundance of Particulate Matter] which results in increased expression of SLC15A3 mRNA (PMID 30682754, 36008994)
- [Particulate Matter results in increased abundance of Nitrates] which results in increased expression of SLC15A4 mRNA (PMID 35964746)
- [Vehicle Emissions results in increased abundance of Particulate Matter] which results in increased expression of SLC16A14 mRNA (PMID 34609516)
- [Air Pollutants results in increased abundance of Particulate Matter] which results in increased expression of SLC16A2 mRNA (PMID 32579111)
- [Air Pollutants results in increased abundance of Particulate Matter] which results in increased expression of SLC16A3 mRNA (PMID 32780721)
- [Air Pollutants results in increased abundance of Particulate Matter] which results in increased expression of SLC16A7 mRNA (PMID 39180775)
- [Air Pollutants results in increased abundance of Particulate Matter] which results in decreased expression of SLC16A8 mRNA (PMID 32579111)
- [Air Pollutants results in increased abundance of Particulate Matter] which results in increased expression of SLC16A9 mRNA (PMID 32579111)
- [Air Pollutants results in increased abundance of Particulate Matter] which results in increased expression of SLC17A6 mRNA (PMID 39180775)
- [Air Pollutants results in increased abundance of Particulate Matter] which results in increased expression of SLC1A1 mRNA (PMID 29883952)
- [SLC1A3 gene mutant form affects the susceptibility to Particulate Matter] which results in increased expression of SLC1A3 mRNA (PMID 21222557, 21222557)
- [Air Pollutants results in increased abundance of Particulate Matter] which results in increased expression of SLC1A4 mRNA (PMID 36008994)
- [Air Pollutants results in increased abundance of Particulate Matter] which results in decreased expression of SLC20A1 mRNA (PMID 20932730)
- [Air Pollutants results in increased abundance of Particulate Matter] which results in increased expression of SLC20A1 mRNA (PMID 36008994)
- [Particulate Matter results in increased abundance of Nitrates] which results in increased expression of SLC24A3 mRNA (PMID 35964746)
- [Air Pollutants results in increased abundance of Particulate Matter] which results in decreased expression of SLC25A1 mRNA (PMID 29883952, 32780721)
- [Particulate Matter results in increased abundance of Nitrates] which results in increased expression of SLC25A11 mRNA (PMID 35964746)
- [Vehicle Emissions results in increased abundance of Particulate Matter] which results in decreased expression of SLC25A13 mRNA (PMID 36246901)
- [Air Pollutants results in increased abundance of Particulate Matter] which results in increased expression of SLC25A17 mRNA (PMID 32579111)
- [Air Pollutants results in increased abundance of Particulate Matter] which results in increased expression of SLC25A22 mRNA (PMID 32579111)
- [Air Pollutants results in increased abundance of Particulate Matter] which results in increased expression of SLC25A23 mRNA (PMID 32579111)
- [Particulate Matter results in increased abundance of Nitrates] which results in increased expression of SLC25A28 mRNA (PMID 35964746)
- [Air Pollutants results in increased abundance of Particulate Matter] which results in increased expression of SLC25A33 mRNA (PMID 36008994)
- [Vehicle Emissions results in increased abundance of Particulate Matter] which results in decreased expression of SLC25A34 mRNA (PMID 30975218)
- [Air Pollutants results in increased abundance of Particulate Matter] which results in increased expression of SLC25A37 mRNA (PMID 32579111)
- [Air Pollutants results in increased abundance of Particulate Matter] which results in decreased expression of SLC25A4 mRNA (PMID 33241196)
- [Particulate Matter results in increased abundance of Nitrates] which results in increased expression of SLC25A4 mRNA (PMID 35964746)
- [Air Pollutants results in increased abundance of Particulate Matter] which results in increased expression of SLC25A40 mRNA (PMID 29883952)
- [Air Pollutants results in increased abundance of Particulate Matter] which results in increased expression of SLC25A42 mRNA (PMID 32579111)
- [Air Pollutants results in increased abundance of Particulate Matter] which results in decreased expression of SLC25A45 mRNA (PMID 29883952)
- [Air Pollutants results in increased abundance of Particulate Matter] which results in increased expression of SLC26A10 mRNA (PMID 32579111)
- [Air Pollutants results in increased abundance of Particulate Matter] which results in increased expression of SLC2A1 mRNA (PMID 30682754)
- [Air Pollutants results in increased abundance of Particulate Matter] which results in increased expression of SLC2A10 mRNA (PMID 29883952)
- [Air Pollutants results in increased abundance of Particulate Matter] which results in increased expression of SLC2A3 mRNA (PMID 32780721)
- [Air Pollutants results in increased abundance of Particulate Matter] which results in increased expression of SLC2A3 protein (PMID 39002939)
- [Particulate Matter results in increased abundance of Nitrates] which results in increased expression of SLC2A3 mRNA (PMID 35964746)
- [Air Pollutants results in increased abundance of Particulate Matter] which results in increased expression of SLC2A4RG-PS mRNA (PMID 32579111)
- [Air Pollutants results in increased abundance of Particulate Matter] which results in decreased expression of SLC2A5 mRNA (PMID 32780721)
- [Air Pollutants results in increased abundance of Particulate Matter] which results in increased expression of SLC2A5 mRNA (PMID 32579111)
- [Vehicle Emissions results in increased abundance of Particulate Matter] which results in increased expression of SLC30A1 mRNA (PMID 36246901)
- [Air Pollutants results in increased abundance of Particulate Matter] which results in increased expression of SLC30A3 mRNA (PMID 32579111)
- [Particulate Matter results in increased abundance of Nitrates] which results in increased expression of SLC30A5 mRNA (PMID 35964746)
- [Air Pollutants results in increased abundance of Particulate Matter] which results in increased expression of SLC31A2 mRNA (PMID 36008994)
- [Air Pollutants results in increased abundance of Particulate Matter] which results in increased expression of SLC35A3 mRNA (PMID 32579111)
- [Particulate Matter results in increased abundance of Nitrates] which results in increased expression of SLC35A4 mRNA (PMID 35964746)
- [Air Pollutants results in increased abundance of Particulate Matter] which results in increased expression of SLC35C1 mRNA (PMID 32579111)
- [Particulate Matter results in increased abundance of Nitrates] which results in increased expression of SLC35C1 mRNA (PMID 35964746)
- [Particulate Matter results in increased abundance of Nitrates] which results in increased expression of SLC35C2 mRNA (PMID 35964746)
- [Air Pollutants results in increased abundance of Particulate Matter] which results in increased expression of SLC35F1 mRNA (PMID 29883952)
- [Air Pollutants results in increased abundance of Particulate Matter] which results in increased expression of SLC35G2 mRNA (PMID 32579111)
- [Air Pollutants results in increased abundance of Particulate Matter] which results in increased expression of SLC36A1 mRNA (PMID 32579111)
- [Air Pollutants results in increased abundance of Particulate Matter] which results in decreased expression of SLC37A2 mRNA (PMID 36008994)
- [Particulate Matter results in increased abundance of Nitrates] which results in increased expression of SLC38A10 mRNA (PMID 35964746)
- [Air Pollutants results in increased abundance of Particulate Matter] which results in increased expression of SLC38A4 mRNA (PMID 39180775)
- [Air Pollutants results in increased abundance of Particulate Matter] which results in increased expression of SLC38A7 mRNA (PMID 32579111)
- [Air Pollutants results in increased abundance of Particulate Matter] which results in increased expression of SLC38A9 mRNA (PMID 32579111)
- [Particulate Matter results in increased abundance of Nitrates] which results in increased expression of SLC39A1 mRNA (PMID 35964746)
- [Air Pollutants results in increased abundance of Particulate Matter] which results in decreased expression of SLC39A10 mRNA (PMID 36008994)
- [Air Pollutants results in increased abundance of Particulate Matter] which results in increased expression of SLC39A14 mRNA (PMID 30682754)
- [Air Pollutants results in increased abundance of Particulate Matter] which results in increased expression of SLC39A2 mRNA (PMID 36008994)
- [Air Pollutants results in increased abundance of Particulate Matter] which results in increased expression of SLC39A3 mRNA (PMID 32579111)
- [Particulate Matter results in increased abundance of Nitrates] which results in increased expression of SLC39A4 mRNA (PMID 35964746)
- [Air Pollutants results in increased abundance of Particulate Matter] which results in increased expression of SLC39A8 mRNA (PMID 32579111)
- [Air Pollutants results in increased abundance of Particulate Matter] which results in increased expression of SLC40A1 mRNA (PMID 36008994)
- [Vehicle Emissions results in increased abundance of Particulate Matter] which results in increased expression of SLC40A1 mRNA (PMID 31568751)
- [Air Pollutants results in increased abundance of Particulate Matter] which results in increased expression of SLC41A1 mRNA (PMID 32579111)
- [Particulate Matter results in increased abundance of Nitrates] which results in increased expression of SLC44A1 mRNA (PMID 35964746)
- [Air Pollutants results in increased abundance of Particulate Matter] which results in increased expression of SLC45A1 mRNA (PMID 32579111)
- [Particulate Matter results in increased abundance of Nitrates] which results in decreased expression of SLC4A1 mRNA (PMID 35964746)
- [Air Pollutants results in increased abundance of Particulate Matter] which results in increased expression of SLC4A3 mRNA (PMID 32579111)
- [Air Pollutants results in increased abundance of Particulate Matter] which results in increased expression of SLC4A7 mRNA (PMID 36008994)
- [Particulate Matter results in increased abundance of Nitrates] which results in increased expression of SLC50A1 mRNA (PMID 35964746)
- [Air Pollutants results in increased abundance of Particulate Matter] which results in decreased expression of SLC5A8 mRNA (PMID 32579111)
- [Air Pollutants results in increased abundance of Particulate Matter] which results in increased expression of SLC66A1 mRNA (PMID 32579111)
- [Air Pollutants results in increased abundance of Particulate Matter] which results in increased expression of SLC6A17 mRNA (PMID 32579111)
- [Air Pollutants results in increased abundance of Particulate Matter] which results in decreased expression of SLC6A19OS mRNA (PMID 29883952)
- [Particulate Matter results in increased abundance of Nitrates] which results in increased expression of SLC6A4 mRNA (PMID 35964746)
- [Air Pollutants results in increased abundance of Particulate Matter] which results in increased expression of SLC6A6 mRNA (PMID 32579111)
- [Air Pollutants results in increased abundance of Particulate Matter] which results in increased expression of SLC6A7 mRNA (PMID 32579111)
- [Air Pollutants results in increased abundance of Particulate Matter] which results in increased expression of SLC6A9 mRNA (PMID 32579111)
- [Air Pollutants results in increased abundance of Particulate Matter] which results in increased expression of SLC7A1 mRNA (PMID 32579111, 36008994)
- [Air Pollutants results in increased abundance of Particulate Matter] which results in increased expression of SLC7A11 mRNA (PMID 36008994)
- [Vehicle Emissions results in increased abundance of Particulate Matter] which results in increased expression of SLC7A11 mRNA (PMID 31568751)
- [Air Pollutants results in increased abundance of Particulate Matter] which results in increased expression of SLC7A2 mRNA (PMID 32780721)
- [Vehicle Emissions results in increased abundance of Particulate Matter] which results in increased expression of SLC7A3 mRNA (PMID 34429070)
- [Air Pollutants results in increased abundance of Particulate Matter] which results in increased expression of SLC7A5 mRNA (PMID 32579111, 34356074)
- [Particulate Matter results in increased abundance of Nitrates] which results in increased expression of SLC7A6OS mRNA (PMID 35964746)
- [Air Pollutants results in increased abundance of Particulate Matter] which results in increased expression of SLC7A7 mRNA (PMID 36008994)
- [Air Pollutants results in increased abundance of Particulate Matter] which results in increased expression of SLC7A8 mRNA (PMID 32579111)
- [Air Pollutants results in increased abundance of Particulate Matter] which results in increased expression of SLC8A2 mRNA (PMID 32579111)
- [Air Pollutants results in increased abundance of Particulate Matter] which results in increased expression of SLC9A1 mRNA (PMID 32579111)
- [Air Pollutants results in increased abundance of Particulate Matter] which results in increased expression of SLC9A5 mRNA (PMID 32579111)
- [Air Pollutants results in increased abundance of Particulate Matter] which results in decreased expression of SLC9A9 mRNA (PMID 36008994)
- [Air Pollutants results in increased abundance of Particulate Matter] which results in increased expression of SLCO1A1 mRNA (PMID 29883952)
- [Air Pollutants results in increased abundance of Particulate Matter] which results in increased expression of SLCO1A4 mRNA (PMID 29883952)
- [Air Pollutants results in increased abundance of Particulate Matter] which results in increased expression of SLCO2A1 mRNA (PMID 34356074)
- [Air Pollutants results in increased abundance of Particulate Matter] which results in increased expression of SLFN10 mRNA (PMID 36008994)
- [Air Pollutants results in increased abundance of Particulate Matter] which results in increased expression of SLFN4 mRNA (PMID 36008994)
- [lipopolysaccharide, E coli O55-B5 co-treated with Particulate Matter] results in increased expression of SLFN4 mRNA (PMID 15522845)
- [Air Pollutants results in increased abundance of Particulate Matter] which results in increased expression of SLFN5 mRNA (PMID 36008994)
- [Air Pollutants results in increased abundance of Particulate Matter] which results in increased expression of SLFN8 mRNA (PMID 36008994)
- [Particulate Matter results in increased abundance of Nitrates] which results in increased expression of SLFN8 mRNA (PMID 35964746)
- [Air Pollutants results in increased abundance of Particulate Matter] which results in increased expression of SLIRP mRNA (PMID 32579111)
- [Air Pollutants results in increased abundance of Particulate Matter] which results in increased expression of SLIT1 mRNA (PMID 32579111)
- [Air Pollutants results in increased abundance of Particulate Matter] which results in increased expression of SLIT2 mRNA (PMID 29883952)
- [Air Pollutants results in increased abundance of Particulate Matter] which results in increased expression of SLIT3 mRNA (PMID 32579111)
- [Air Pollutants results in increased abundance of Particulate Matter] which results in increased expression of SLITRK3 mRNA (PMID 32579111)
- [[Air Pollutants results in increased abundance of Particulate Matter] which co-treated with Ovalbumin] results in increased expression of SLPI mRNA (PMID 32846909)
- [Particulate Matter results in increased abundance of Nitrates] which results in increased expression of SLU7 mRNA (PMID 35964746)
- Particulate Matter promotes the reaction [[beta-glycerophosphoric acid co-treated with Ascorbic Acid] results in decreased phosphorylation of and affects the localization of SMAD2 protein] (PMID 38914176)
- [Particulate Matter results in increased abundance of Nitrates] which results in increased expression of SMAD2 mRNA (PMID 35964746)
- [Air Pollutants results in increased abundance of Particulate Matter] which results in increased expression of SMAD3 mRNA (PMID 32579111)
- Particulate Matter promotes the reaction [ovalbumin-alum results in increased expression of SMAD3 protein modified form] (PMID 29540228)
- [beta-glycerophosphoric acid co-treated with Ascorbic Acid co-treated with Particulate Matter] results in decreased expression of SMAD4 protein (PMID 38914176)
- Particulate Matter inhibits the reaction [[beta-glycerophosphoric acid co-treated with Ascorbic Acid] results in increased expression of SMAD4 protein] (PMID 38914176)
- [Particulate Matter results in increased abundance of Nitrates] which results in increased expression of SMAD4 mRNA (PMID 35964746)
- SMAD4 protein promotes the reaction [Particulate Matter inhibits the reaction [[beta-glycerophosphoric acid co-treated with Ascorbic Acid] results in increased expression of SP7 protein]] (PMID 38914176)
- [Particulate Matter results in increased abundance of Nitrates] which results in increased expression of SMAGP mRNA (PMID 35964746)
- [Particulate Matter results in increased abundance of Nitrates] which results in increased expression of SMAP2 mRNA (PMID 35964746)
- [Air Pollutants results in increased abundance of Particulate Matter] which results in increased expression of SMARCA4 mRNA (PMID 32579111)
- [Particulate Matter results in increased abundance of Nitrates] which results in increased expression of SMARCA4 mRNA (PMID 35964746)
- [Particulate Matter results in increased abundance of Nitrates] which results in increased expression of SMARCB1 mRNA (PMID 35964746)
- [Particulate Matter results in increased abundance of Nitrates] which results in increased expression of SMARCC2 mRNA (PMID 35964746)
- [Air Pollutants results in increased abundance of Particulate Matter] which results in increased expression of SMARCD1 mRNA (PMID 32579111)
- [Particulate Matter results in increased abundance of Nitrates] which results in increased expression of SMARCD2 mRNA (PMID 35964746)
- [Particulate Matter results in increased abundance of Nitrates] which results in increased expression of SMARCE1 mRNA (PMID 35964746)
- [Particulate Matter results in increased abundance of Nitrates] which results in increased expression of SMC1A mRNA (PMID 35964746)
- [Air Pollutants results in increased abundance of Particulate Matter] which results in decreased expression of SMC2 mRNA (PMID 36008994)
- [Particulate Matter results in increased abundance of Nitrates] which results in increased expression of SMC3 mRNA (PMID 35964746)
- [Air Pollutants results in increased abundance of Particulate Matter] which results in decreased expression of SMC4 mRNA (PMID 36008994)
- [Vehicle Emissions results in increased abundance of Particulate Matter] which results in increased expression of SMC4 mRNA (PMID 34429070)
- [Particulate Matter results in increased abundance of Nitrates] which results in increased expression of SMCHD1 mRNA (PMID 35964746)
- [Air Pollutants results in increased abundance of Particulate Matter] which results in increased expression of SMCO3 mRNA (PMID 32579111)
- [Air Pollutants results in increased abundance of Particulate Matter] which results in increased expression of SMG6 mRNA (PMID 32579111)
- [Air Pollutants results in increased abundance of Particulate Matter] which results in increased expression of SMG9 mRNA (PMID 32579111)
- [Particulate Matter results in increased abundance of Nitrates] which results in increased expression of SMG9 mRNA (PMID 35964746)
- [Air Pollutants results in increased abundance of Particulate Matter] which results in increased expression of SMIM10L1 mRNA (PMID 32579111)
- [Particulate Matter results in increased abundance of Nitrates] which results in increased expression of SMIM11 mRNA (PMID 35964746)
- [Particulate Matter results in increased abundance of Nitrates] which results in increased expression of SMIM12 mRNA (PMID 35964746)
- [Particulate Matter results in increased abundance of Nitrates] which results in increased expression of SMIM14 mRNA (PMID 35964746)
- [Air Pollutants results in increased abundance of Particulate Matter] which results in increased expression of SMIM15 mRNA (PMID 32579111)
- [Particulate Matter results in increased abundance of Nitrates] which results in increased expression of SMIM15 mRNA (PMID 35964746)
- [Air Pollutants results in increased abundance of Particulate Matter] which results in increased expression of SMIM17 mRNA (PMID 32579111)
- [Particulate Matter results in increased abundance of Nitrates] which results in increased expression of SMIM19 mRNA (PMID 35964746)
- [Particulate Matter results in increased abundance of Nitrates] which results in increased expression of SMIM20 mRNA (PMID 35964746)
- [Particulate Matter results in increased abundance of Nitrates] which results in increased expression of SMIM3 mRNA (PMID 35964746)
- [Air Pollutants results in increased abundance of Particulate Matter] which results in increased expression of SMIM7 mRNA (PMID 32579111)
- [Particulate Matter results in increased abundance of Nitrates] which results in increased expression of SMN1 mRNA (PMID 35964746)
- [Vehicle Emissions results in increased abundance of Particulate Matter] which results in increased expression of SMOC1 mRNA (PMID 34429070)
- [Particulate Matter results in increased abundance of Nitrates] which results in increased expression of SMPD1 mRNA (PMID 35964746)
- [Vehicle Emissions results in increased abundance of Particulate Matter] which results in increased expression of SMPD1 mRNA (PMID 36246901)
- [Air Pollutants results in increased abundance of Particulate Matter] which results in increased expression of SMPD3 mRNA (PMID 32579111)
- [Air Pollutants results in increased abundance of Particulate Matter] which results in increased expression of SMPDL3A mRNA (PMID 32579111)
- [Air Pollutants results in increased abundance of Particulate Matter] which results in decreased expression of SMR3A mRNA (PMID 29883952)
- [Particulate Matter results in increased abundance of Nitrates] which results in increased expression of SMTN mRNA (PMID 35964746)
- [Particulate Matter results in increased abundance of Nitrates] which results in increased expression of SMU1 mRNA (PMID 35964746)
- [Air Pollutants results in increased abundance of Particulate Matter] which results in increased expression of SMURF1 mRNA (PMID 32579111)
- [Particulate Matter co-treated with beta-glycerophosphoric acid co-treated with Ascorbic Acid] results in increased expression of SMURF1 mRNA (PMID 38914176)
